Physiome JSim model: Comp1FlowReactions2_0

MODEL NUMBER: 0236 MODEL NAME: Comp1FlowReactions2 SHORT DESCRIPTION: Single Compartment with flow and irreversible conversion of C to D and D to E. DIAGRAM:
F(flow) +-------------------------------+ Cin(t) ----> | F(flow) | Gc2d Gd2e -->Cout(t)=C1(t) | C(t)----->D(t)----->E(t) -->Dout(t)=D1(t) | -->Eout(t)=E1(t) | V (volume) | | Gc2d, Gd2E (conversion rates) | | instantaneously well mixed | +-------------------------------+ DETAILED DESCRIPTION:
This is a one compartment model. F is flow, Cin is inflow concentration, Cout, Dout, and Eout are outflow concentrations, V is volume, Gc2d is the rate at which substance C is converted to substance D, andGd2e is the rate at which substance D is converted to substance E. The reactions are irreversible. C0, D0, and E0 are the initial concentrations of C, D, and E respectively. The amount of material in the compartment is calculated by multiplying the volume by the sum of the concentrations and also by integrating the flow multiplying the difference of what flows in minus what flows out.
SHORTCOMINGS/GENERAL COMMENTS:
KEY WORDS: Compartmental, one compartment, single compartment, flow, reactions, conversion, irreversible, Tutorial
REFERENCES:
Jacquez JA. Compartmental Analysis in Biology and Medicine. Ann Arbor: University of Michigan Press, 1996.
REVISION HISTORY:
JSim SOFTWARE COPYRIGHT AND REQUEST FOR ACKNOWLEDGMENT OF USE:
JSim software was developed with support from NIH grants HL088516, and HL073598. Please cite these grants in any publication for which this software is used and send one reprint of published abstracts or articles to the address given below. Academic use is unrestricted. Software may be copied so long as this copyright notice is included.
Contact Information:
The National Simulation Resource, Director J. B. Bassingthwaighte, Department of Bioengineering, University of Washington, Seattle, WA 98195-5061


Rules and equations
- d(E)/dt = F / V * E * (-1) + Gd2e / V * D
- Cout = C
- Dout = D
- Eout = E
- d(Qint)/dt = F * (Cin - Cout - Dout - Eout) * 0.001
- Q = V * (C + D + E) * 0.001
- Tout = Cout + Dout + Eout
- d(S2_in)/dt = Cin * time
- d(S2_out)/dt = Tout * time
- d(Area_in)/dt = Cin
- d(Area_out)/dt = Tout
- Tbar_in = {S2_in / Area_in if Area_in > 0; otherwise 0}
- Tbar_out = {S2_out / Area_out if Area_out > 0; otherwise 0}
- Tbar_sys = Tbar_out - Tbar_in
- d(Area_outC)/dt = Cout
- d(Area_outD)/dt = Dout
- d(Area_outE)/dt = Eout
- d(C)/dt = F / V * (Cin - C) - Gc2d / V * C
- d(D)/dt = F / V * D * (-1) + Gc2d / V * C - Gd2e / V * D

Parameters
V = 0.05 ml; Gd2e = 0.015 ml/sec; F = 0.01 ml/sec; E mM; D mM; C mM; D0 = 0 mM; Gc2d = 0.03 ml/sec; Area_outE = 0 mM*sec; Area_outD = 0 mM*sec; Area_outC = 0 mM*sec; S2_in = 0 mM*sec^2
C0 = 0 mM; Area_out = 0 mM*sec; Area_in = 0 mM*sec; Cin mM; S2_out = 0 mM*sec^2; E0 = 0 mM; Qint mmol

Initial assignments
- E = E0
- Qint = V * (C + D + E) * 0.001
- C = C0
- D = D0